Kinase: Tyk2 (tyrosine kinase 2)
Species: Mus musculus
Database: PhosphoSitePlus kinase-substrate dataset
Notation: residue and position, then seven residues on each side, with modifiable residues in lower case

Substrates (3):
- Klf10 (Kruppel-like transcription factor 10): Y179 KAASILNyQDNSFRR (in vivo, human kinase)
- Lats1 (large tumor suppressor): Y200 SLGENVVyRSEsPNs (in vivo and in vitro, human kinase); Y277 PSSQTKRysGNMEYV (in vivo and in vitro, human kinase)
- Il13ra1 (interleukin 13 receptor, alpha 1): Y402 HWKKYDIyEKQSKEE (in vivo and in vitro)
